Reaction catalysed:
- D-ornithine + H(+) = putrescine + CO2
- D-lysine + H(+) = cadaverine + CO2
Rhea reactions: D-ornithine + H(+) = putrescine + CO2 (RHEA:59048); D-lysine + H(+) = cadaverine + CO2 (RHEA:59052)
Cofactors recorded on its proteins: pyridoxal 5'-phosphate (1)

Swiss-Prot proteins (1 in 1 organisms):
- Salmonella typhimurium (strain LT2 / SGSC1412 / ATCC 700720): dokD (Q8ZNC4)

This is EC 4.1.1.116, D-ornithine/D-lysine decarboxylase.
Other names: DOKDC
Class: Lyases (EC 4.-.-.-) > Carbon-carbon lyases (EC 4.1.-.-) > Carboxy-lyases (EC 4.1.1.-)
Comments:
- The enzyme, characterized from the bacterium Salmonella typhimurium LT2, is specific for D-ornithine and D-lysine.
- Requires pyridoxal 5'-phosphate.
